Reaction: hydrogencarbonate + Geranoyl-CoA + ATP = 3-(4-methylpent-3-en-1-yl)pent-2-enedioyl-CoA + H(+) + ADP + phosphate
Mass and charge balanced.
Compounds:
- hydrogencarbonate (MNXM1094693; chebi:17544), CHO3, charge -1, SMILES [H]OC(=O)[O-]
- Geranoyl-CoA (MNXM1371418; seedM:cpd01317), C31H46N7O17P3S, charge -4, SMILES CC(C)=CCC/C(C)=C/C(=O)SCCNC(=O)CCNC(=O)[C@H](O)C(C)(C)COP(=O)([O-])OP(=O)([O-])OC[C@H]1O[C@@H](N2C=NC3=C2N=CN=C3N)[C@H](O)[C@@H]1OP(=O)([O-])[O-]
- ATP (MNXM3; chebi:30616), C10H12N5O13P3, charge -4, SMILES NC1=NC=NC2=C1N=CN2[C@@H]1O[C@H](COP(=O)([O-])OP(=O)([O-])OP(=O)([O-])[O-])[C@@H](O)[C@H]1O
- 3-(4-methylpent-3-en-1-yl)pent-2-enedioyl-CoA (MNXM1371391; chebi:57339), C32H45N7O19P3S, charge -5, SMILES CC(C)=CCC/C(=C\C(=O)SCCNC(=O)CCNC(=O)[C@H](O)C(C)(C)COP(=O)([O-])OP(=O)([O-])OC[C@H]1O[C@@H](N2C=NC3=C2N=CN=C3N)[C@H](O)[C@@H]1OP(=O)([O-])[O-])CC(=O)[O-]
- H(+) (MNXM1; mnx:PROTON), H, charge 1, SMILES [H+]
- ADP (MNXM40333; chebi:456216), C10H12N5O10P2, charge -3, SMILES NC1=NC=NC2=C1N=CN2[C@@H]1O[C@H](COP(=O)([O-])OP(=O)([O-])[O-])[C@@H](O)[C@H]1O
- phosphate (MNXM9; chebi:43474), HO4P, charge -2, SMILES [H]OP(=O)([O-])[O-]

The same reaction in each source database:
- ModelSEED: ATP + H2CO3 + Geranoyl-CoA = ADP + Phosphate + H+ + Isohexenyl-glutaconyl-CoA

Names: Geranoyl-CoA:carbon-dioxide ligase (ADP-forming); geranoyl-CoA:carbon-dioxide ligase (ADP-forming); R03494; geranoyl-CoA carboxylase
EC numbers: 6.4.1.5 (geranoyl-CoA carboxylase)
Source identifiers: ModelSEED rxn02497, ModelSEED rxn11569
MetaNetX MNXR148205
